Relations between molecules in a Homo sapiens pathway from NCI Pathway Interaction Database (part 2 of 5).
The pairs below are inferred automatically from reactions and complexes. Any citations are for those, not for the pair itself.

- GRAP2 changes the state of PRKCA [PMID 1334462, 1708307, 2196173, 7612269, 8034732, 8125934 and 31 more]; PRKCB [PMID 1334462, 1708307, 2196173, 7612269, 8034732, 8125934 and 25 more]; PRKCD [PMID 1334462, 1708307, 2196173, 7499357, 7612269, 7935392 and 39 more]; PRKCE [PMID 1334462, 1708307, 2196173, 7612269, 7737351, 8034732 and 30 more]; PRKCG [PMID 1708307, 8125934, 8316840, 8319594, 8903320, 9115251 and 16 more]; PRKCH [PMID 1708307, 8125934, 8316840, 8319594, 8903320, 9115251 and 14 more]; PRKCQ [PMID 1334462, 1708307, 2196173, 3919143, 7612269, 8034732 and 32 more]; PRRT2 [PMID 1708307, 8125934, 8316840, 8903320, 9115251, 9398617 and 15 more]; RAC1 [PMID 1374684, 1381348, 1652056, 2466336, 2833705, 7543144 and 210 more]; RASGRP1 [PMID 1334462, 1708307, 2196173, 7612269, 8034732, 8125934 and 26 more]; RASGRP2 [PMID 1334462, 1708307, 2196173, 7612269, 8034732, 8125934 and 26 more]; RRAS [PMID 1708307, 8125934, 8316840, 8903320, 9115251, 9228027 and 22 more]; SGK1 [PMID 1652056, 7982920, 8052307, 9029085, 9307042, 9593664 and 25 more]; SOS1 [PMID 1374684, 1381348, 1652056, 2466336, 2833705, 7543144 and 156 more]; TRPC3 [PMID 1334462, 1708307, 2196173, 7612269, 8034732, 8125934 and 24 more]; VAV2 [PMID 1374684, 1381348, 1652056, 2466336, 2833705, 7543144 and 145 more].
- GRB2 changes the state of ABI1 [PMID 1372019, 1374684, 1381348, 1652056, 2466336, 2833705 and 168 more]; ABI2, WASF1 [PMID 1372019, 1374684, 1381348, 1652056, 2466336, 2833705 and 156 more]; ADAP1 [PMID 1652056, 7982920, 8052307, 9029085, 9307042, 9593664 and 24 more]; AKT1 [PMID 1372019, 1374684, 1381348, 1652056, 2466336, 2833705 and 198 more]; AKT2 [PMID 1372019, 1374684, 1381348, 1652056, 2466336, 2833705 and 154 more]; AKT3 [PMID 1372019, 1374684, 1381348, 1652056, 2466336, 2833705 and 149 more]; APC, ARHGEF4 [PMID 1652056, 7982920, 8052307, 9029085, 9307042, 9593664 and 24 more]; ARAP3 [PMID 1652056, 7982920, 8052307, 9029085, 9307042, 9593664 and 24 more]; ARF6 [PMID 1652056, 7982920, 8052307, 9029085, 9307042, 9593664 and 27 more]; BRK1, CYFIP2, NCKAP1, WASF2 [PMID 1372019, 1374684, 1381348, 1652056, 2466336, 2833705 and 164 more]; BTK [PMID 1372019, 1374684, 1381348, 1652056, 2466336, 2833705 and 157 more]; CYTH1 [PMID 1652056, 7982920, 8052307, 9029085, 9072969, 9307042 and 25 more]; CYTH2 [PMID 1652056, 7982920, 8052307, 9029085, 9072969, 9307042 and 27 more]; CYTH3 [PMID 1652056, 7982920, 8052307, 9029085, 9072969, 9307042 and 28 more]; DOK1 [PMID 1652056, 7982920, 8052307, 9029085, 9307042, 9593664 and 26 more]; EPS8, SOS1 [PMID 1652056, 7982920, 8052307, 9029085, 9307042, 9593664 and 29 more]; GAB1 [PMID 1652056, 7982920, 8052307, 9029085, 9307042, 9593664 and 33 more]; GSN [PMID 1652056, 7982920, 8052307, 8744948, 9029085, 9307042 and 24 more]; HRAS [PMID 1371879, 1377053, 1379346, 1460037, 1532814, 1549362 and 247 more]; ITK [PMID 1652056, 7518558, 7982920, 8052307, 8629002, 8630736 and 29 more]; KRAS [PMID 1371879, 1377053, 1460037, 1532814, 1569084, 1604323 and 143 more]; MTOR [PMID 1614535, 1652056, 7982920, 8052307, 9029085, 9307042 and 30 more]; NRAS [PMID 1371879, 1377053, 1379346, 1460037, 1532814, 1569084 and 142 more]; PDPK1 [PMID 1372019, 1374684, 1381348, 1652056, 2466336, 2833705 and 151 more]; PIK3CA [PMID 1375946, 1381348, 1652056, 1718989, 7499247, 7513258 and 62 more]; PRKCA [PMID 1334462, 1374290, 1376928, 1599430, 1705565, 2011584 and 32 more]; PRKCB [PMID 1334462, 1374290, 1376928, 1599430, 1705565, 2011584 and 23 more]; PRKCE [PMID 1334462, 1374290, 1376928, 1599430, 1705565, 2011584 and 23 more]; PRKCQ [PMID 1334462, 1374290, 1376928, 1599430, 1705565, 2011584 and 25 more]; RAC1 [PMID 1372019, 1374684, 1381348, 1652056, 2466336, 2833705 and 328 more].
- GRB2 changes the state of RASGRP1 [PMID 1334462, 1374290, 1376928, 1599430, 1705565, 2011584 and 26 more]; RASGRP2 [PMID 1334462, 1374290, 1376928, 1599430, 1705565, 2011584 and 20 more]; SGK1 [PMID 1652056, 7982920, 8052307, 9029085, 9307042, 9593664 and 25 more]; VAV2 [PMID 1372019, 1374684, 1381348, 1652056, 2466336, 2833705 and 150 more].
- HCK changes the state of ARFGAP1 [PMID 1708307, 8125934, 8316840, 8903320, 9115251, 9388229 and 14 more]; CALM1, CALM2, CALM3 [PMID 1708307, 8125934, 8316840, 8903320, 9115251, 9398617 and 16 more]; CHN2 [PMID 1708307, 8125934, 8316840, 8903320, 9115251, 9398617 and 14 more]; HRAS [PMID 1379346, 1708307, 7637786, 7684828, 7828890, 8125934 and 44 more]; KRAS [PMID 1708307, 8125934, 8316840, 8903320, 9115251, 9398617 and 22 more]; NFATC2 [PMID 1708307, 8125934, 8316840, 8903320, 9115251, 9398617 and 14 more]; NRAS [PMID 1379346, 1708307, 8125934, 8316840, 8903320, 9115251 and 24 more]; PRKCA [PMID 1334462, 1708307, 2196173, 8125934, 8316840, 8319594 and 26 more]; PRKCB [PMID 1334462, 1708307, 2196173, 8125934, 8316840, 8319594 and 20 more]; PRKCD [PMID 1334462, 1708307, 2196173, 7499357, 7935392, 8125934 and 35 more]; PRKCE [PMID 1334462, 1708307, 2196173, 7737351, 8125934, 8316840 and 25 more]; PRKCG [PMID 1708307, 8125934, 8316840, 8319594, 8903320, 9115251 and 16 more]; PRKCH [PMID 1708307, 8125934, 8316840, 8319594, 8903320, 9115251 and 14 more]; PRKCQ [PMID 1334462, 1708307, 2196173, 3919143, 8125934, 8316840 and 27 more]; PRRT2 [PMID 1708307, 8125934, 8316840, 8903320, 9115251, 9398617 and 15 more]; RASGRP1 [PMID 1334462, 1708307, 2196173, 8125934, 8316840, 8903320 and 21 more]; RASGRP2 [PMID 1334462, 1708307, 2196173, 8125934, 8316840, 8903320 and 21 more]; RRAS [PMID 1708307, 8125934, 8316840, 8903320, 9115251, 9228027 and 22 more]; TRPC3 [PMID 1334462, 1708307, 2196173, 8125934, 8316840, 8903320 and 19 more].
- HLA-DRB1 changes the state of CALM1, CALM2, CALM3 [PMID 1883394, 8125934, 9846481, 10677043, 11287959, 11972023 and 13 more]; CAMK2A [PMID 1883394, 8125934, 9846481, 10677043, 10777564, 11287959 and 16 more]; CD80, CD86 [PMID 7568038]; CSK [PMID 10790433]; CSNK1A1, NFATC3 [PMID 1883394, 8125934, 9630228, 9846481, 10677043, 11287959 and 11 more]; FKBP1A [PMID 1715244, 1883394, 8125934, 9846481, 10677043, 11287959 and 11 more]; GRAP2 [PMID 7544353, 8195151, 8246987, 8702662, 8892604, 9233604 and 6 more]; MAPK1, MAPK3 [PMID 1330321, 1883394, 7898932, 7992057, 8125934, 8223433 and 84 more]; NFATC2 [PMID 1883394, 8125934, 9846481, 10677043, 10788511, 11030334 and 14 more]; NOS3 [PMID 1883394, 8125934, 9846481, 10677043, 11287959, 11972023 and 11 more]; PIK3CA [PMID 7544353, 8195151, 8246987, 9489702, 11994416]; PPP3CB [PMID 1883394, 8125934, 9846481, 10677043, 11287959, 11972023 and 11 more]; PRKCA [PMID 1883394, 8125934, 8486706, 8903320, 9296496, 9398617 and 21 more]; PRKCB [PMID 1883394, 8125934, 8903320, 9296496, 9846481, 10327068 and 16 more]; PRKCD [PMID 1883394, 8125934, 9846481, 10677043, 11171046, 11287959 and 12 more]; PRKCG [PMID 1883394, 8125934, 9296496, 9846481, 10677043, 11287959 and 12 more]; PRRT2 [PMID 1883394, 8125934, 9846481, 10677043, 11287959, 11532940 and 11 more]; PTK2B [PMID 1883394, 8125934, 9846481, 10677043, 11287959, 11972023 and 12 more]; PTK2 [PMID 1883394, 8125934, 9388267, 9706149, 9755104, 9846481 and 22 more]; PTPN11 [PMID 15933714]; RASGRP2 [PMID 1883394, 8125934, 9846481, 10677043, 10918068, 11287959 and 12 more]; SPHK1 [PMID 1883394, 8125934, 9846481, 10463951, 10677043, 11287959 and 11 more].
- HRAS changes the state of ABI1 [PMID 1652056, 7982920, 8052307, 9029085, 9307042, 9593664 and 38 more]; ABI2, WASF1 [PMID 1652056, 7982920, 8052307, 9029085, 9307042, 9593664 and 25 more]; ADAP1 [PMID 1652056, 7982920, 8052307, 9029085, 9307042, 9593664 and 24 more]; AKT1 [PMID 1652056, 7637810, 7982920, 8052307, 8524413, 8617294 and 63 more]; AKT2, AKT3 [PMID 1652056, 7982920, 8052307, 9029085, 9307042, 9512493 and 24 more]; APC, ARHGEF4 [PMID 1652056, 7982920, 8052307, 9029085, 9307042, 9593664 and 24 more]; ARAP3 [PMID 1652056, 7982920, 8052307, 9029085, 9307042, 9593664 and 24 more]; ARF6 [PMID 1652056, 7982920, 8052307, 9029085, 9307042, 9593664 and 27 more]; BRK1, CYFIP2, NCKAP1 [PMID 1652056, 7982920, 8052307, 9029085, 9307042, 9593664 and 35 more]; BTK, ITK [PMID 1652056, 7982920, 8052307, 9029085, 9307042, 9326591 and 24 more]; CYTH1 [PMID 1652056, 7982920, 8052307, 9029085, 9072969, 9307042 and 25 more]; CYTH2 [PMID 1652056, 7982920, 8052307, 9029085, 9072969, 9307042 and 27 more]; CYTH3 [PMID 1652056, 7982920, 8052307, 9029085, 9072969, 9307042 and 28 more]; DOK1 [PMID 1652056, 7982920, 8052307, 9029085, 9307042, 9593664 and 25 more]; EPS8, SOS1 [PMID 1652056, 7982920, 8052307, 9029085, 9307042, 9593664 and 29 more]; GAB1 [PMID 1652056, 7982920, 8052307, 9029085, 9307042, 9593664 and 28 more]; GSN [PMID 1652056, 7982920, 8052307, 8744948, 9029085, 9307042 and 24 more]; MTOR [PMID 1652056, 7982920, 8052307, 9029085, 9307042, 9593664 and 27 more]; PDPK1 [PMID 1652056, 7982920, 8052307, 9029085, 9307042, 9593664 and 25 more]; PIK3CA [PMID 1375946, 1381348, 1652056, 1718989, 7499247, 7513258 and 55 more]; RAC1 [PMID 1652056, 7627555, 7982920, 8052307, 9029085, 9307042 and 67 more]; SGK1 [PMID 1652056, 7982920, 8052307, 9029085, 9307042, 9593664 and 25 more]; VAV2 [PMID 1652056, 7982920, 8052307, 9029085, 9307042, 9438848 and 25 more]; WASF2 [PMID 1652056, 7982920, 8052307, 9029085, 9307042, 9593664 and 34 more].
- IFNG changes the state of CALM1 [PMID 1883394, 8125934, 9846481, 10677043, 11287959, 11972023 and 17 more]; CALM2, CALM3 [PMID 1883394, 8125934, 9846481, 10677043, 11287959, 11972023 and 13 more]; CAMK2A [PMID 1883394, 8125934, 9846481, 10677043, 10777564, 11287959 and 16 more]; CSNK1A1, NFATC3 [PMID 1883394, 8125934, 9630228, 9846481, 10677043, 11287959 and 11 more]; FKBP1A [PMID 1715244, 1883394, 8125934, 9846481, 10677043, 11287959 and 11 more]; MAPK1, MAPK3 [PMID 1330321, 1883394, 7898932, 7992057, 8125934, 8223433 and 86 more]; NFATC2 [PMID 1883394, 8125934, 9846481, 10677043, 10788511, 11030334 and 14 more]; NOS3 [PMID 1883394, 8125934, 9846481, 10677043, 11287959, 11972023 and 13 more]; PPP3CB [PMID 1883394, 8125934, 9846481, 10677043, 11287959, 11972023 and 11 more]; PRKCA [PMID 1883394, 8125934, 8486706, 8903320, 9296496, 9398617 and 21 more]; PRKCB [PMID 1883394, 8125934, 8903320, 9296496, 9846481, 10327068 and 16 more]; PRKCD [PMID 1883394, 8125934, 9846481, 10677043, 11171046, 11287959 and 12 more]; PRKCG [PMID 1883394, 8125934, 9296496, 9846481, 10677043, 11287959 and 12 more]; PRRT2 [PMID 1883394, 8125934, 9846481, 10677043, 11287959, 11532940 and 11 more]; PTK2B [PMID 1883394, 8125934, 9846481, 10677043, 11287959, 11972023 and 12 more]; PTK2 [PMID 1883394, 8125934, 9388267, 9706149, 9755104, 9846481 and 131 more]; RASGRP2 [PMID 1883394, 8125934, 9846481, 10677043, 10918068, 11287959 and 12 more]; SPHK1 [PMID 1883394, 8125934, 9846481, 10463951, 10677043, 11287959 and 11 more].
- IFNGR1 changes the state of CALM1, CALM2, CALM3 [PMID 1883394, 8125934, 9846481, 10677043, 11287959, 11972023 and 13 more]; CAMK2A [PMID 1883394, 8125934, 9846481, 10677043, 10777564, 11287959 and 16 more]; CSNK1A1, NFATC3 [PMID 1883394, 8125934, 9630228, 9846481, 10677043, 11287959 and 11 more]; FKBP1A [PMID 1715244, 1883394, 8125934, 9846481, 10677043, 11287959 and 11 more]; MAPK1, MAPK3 [PMID 1330321, 1883394, 7898932, 7992057, 8125934, 8223433 and 86 more]; NFATC2 [PMID 1883394, 8125934, 9846481, 10677043, 10788511, 11030334 and 14 more]; NOS3 [PMID 1883394, 8125934, 9846481, 10677043, 11287959, 11972023 and 11 more]; PPP3CB [PMID 1883394, 8125934, 9846481, 10677043, 11287959, 11972023 and 11 more]; PRKCA [PMID 1883394, 8125934, 8486706, 8903320, 9296496, 9398617 and 21 more]; PRKCB [PMID 1883394, 8125934, 8903320, 9296496, 9846481, 10327068 and 16 more]; PRKCD [PMID 1883394, 8125934, 9846481, 10677043, 11171046, 11287959 and 12 more]; PRKCG [PMID 1883394, 8125934, 9296496, 9846481, 10677043, 11287959 and 12 more]; PRRT2 [PMID 1883394, 8125934, 9846481, 10677043, 11287959, 11532940 and 11 more]; PTK2B [PMID 1883394, 8125934, 9846481, 10677043, 11287959, 11972023 and 12 more]; PTK2 [PMID 1883394, 8125934, 9846481, 10583594, 10677043, 11287959 and 11 more]; RASGRP2 [PMID 1883394, 8125934, 9846481, 10677043, 10918068, 11287959 and 12 more]; SPHK1 [PMID 1883394, 8125934, 9846481, 10463951, 10677043, 11287959 and 11 more].
- ITK changes the state of ARFGAP1 [PMID 1708307, 8125934, 8316840, 8903320, 9115251, 9388229 and 14 more]; CALM1, CALM2, CALM3 [PMID 1708307, 8125934, 8316840, 8903320, 9115251, 9398617 and 16 more]; CHN2 [PMID 1708307, 8125934, 8316840, 8903320, 9115251, 9398617 and 14 more]; HRAS [PMID 1379346, 1708307, 7637786, 7684828, 7828890, 8125934 and 44 more]; KRAS [PMID 1708307, 8125934, 8316840, 8903320, 9115251, 9398617 and 16 more]; LAT [PMID 9233604, 9489702, 9647226, 10562325, 10640739, 11048639 and 2 more]; NFATC2 [PMID 1708307, 8125934, 8316840, 8903320, 9115251, 9398617 and 14 more]; NRAS [PMID 1379346, 1708307, 8125934, 8316840, 8903320, 9115251 and 24 more]; PRKCA [PMID 1708307, 7612269, 8034732, 8125934, 8316840, 8319594 and 28 more]; PRKCB [PMID 1708307, 7612269, 8034732, 8125934, 8316840, 8319594 and 22 more]; PRKCD [PMID 1708307, 7499357, 7612269, 7935392, 8034732, 8125934 and 36 more]; PRKCE [PMID 1708307, 7612269, 7737351, 8034732, 8125934, 8316840 and 27 more]; PRKCG [PMID 1708307, 8125934, 8316840, 8319594, 8903320, 9115251 and 16 more]; PRKCH [PMID 1708307, 8125934, 8316840, 8319594, 8903320, 9115251 and 14 more]; PRKCQ [PMID 1708307, 3919143, 7612269, 8034732, 8125934, 8316840 and 29 more]; PRRT2 [PMID 1708307, 8125934, 8316840, 8903320, 9115251, 9398617 and 15 more]; RASGRP1 [PMID 1708307, 7612269, 8034732, 8125934, 8316840, 8903320 and 23 more]; RASGRP2 [PMID 1708307, 7612269, 8034732, 8125934, 8316840, 8903320 and 23 more]; RRAS [PMID 1708307, 8125934, 8316840, 8903320, 9115251, 9228027 and 22 more]; TRPC3 [PMID 1708307, 7612269, 8034732, 8125934, 8316840, 8903320 and 21 more].
- JAK1 changes the state of ABI1 [PMID 1652056, 7982920, 8052307, 9029085, 9307042, 9593664 and 38 more]; ABI2, WASF1 [PMID 1652056, 7982920, 8052307, 9029085, 9307042, 9593664 and 25 more]; ADAP1 [PMID 1652056, 7982920, 8052307, 9029085, 9307042, 9593664 and 24 more]; AKT1 [PMID 1652056, 7637810, 7982920, 8052307, 8524413, 8617294 and 66 more]; AKT2, AKT3 [PMID 1652056, 7982920, 8052307, 9029085, 9307042, 9512493 and 27 more]; APC, ARHGEF4 [PMID 1652056, 7982920, 8052307, 9029085, 9307042, 9593664 and 24 more]; ARAP3 [PMID 1652056, 7982920, 8052307, 9029085, 9307042, 9593664 and 24 more]; ARF6 [PMID 1652056, 7982920, 8052307, 9029085, 9307042, 9593664 and 27 more]; BRK1, CYFIP2, NCKAP1 [PMID 1652056, 7982920, 8052307, 9029085, 9307042, 9593664 and 35 more]; BTK [PMID 1652056, 7530500, 7982920, 8052307, 9029085, 9178903 and 26 more]; CALM1, CALM2, CALM3 [PMID 1883394, 8125934, 9846481, 10677043, 11287959, 11972023 and 13 more]; CAMK2A [PMID 1883394, 8125934, 9846481, 10677043, 10777564, 11287959 and 16 more]; CSNK1A1, NFATC3 [PMID 1883394, 8125934, 9630228, 9846481, 10677043, 11287959 and 11 more]; CYTH1 [PMID 1652056, 7982920, 8052307, 9029085, 9072969, 9307042 and 25 more]; CYTH2 [PMID 1652056, 7982920, 8052307, 9029085, 9072969, 9307042 and 27 more]; CYTH3 [PMID 1652056, 7982920, 8052307, 9029085, 9072969, 9307042 and 28 more]; DOK1 [PMID 1652056, 7982920, 8052307, 9029085, 9307042, 9593664 and 25 more]; EPS8 [PMID 1652056, 7982920, 8052307, 9029085, 9307042, 9593664 and 29 more]; FKBP1A [PMID 1715244, 1883394, 8125934, 9846481, 10677043, 11287959 and 11 more]; GAB1 [PMID 1652056, 7982920, 8052307, 9029085, 9307042, 9593664 and 30 more]; GSN [PMID 1652056, 7982920, 8052307, 8744948, 9029085, 9307042 and 24 more]; HRAS [PMID 1371879, 1377053, 1460037, 1532814, 1549362, 1569084 and 160 more]; ITK [PMID 1652056, 7982920, 8052307, 9029085, 9307042, 9326591 and 24 more]; MAPK1 [PMID 1330321, 1883394, 7898932, 7992057, 8125934, 8223433 and 87 more]; MAPK3 [PMID 1330321, 1883394, 7871433, 7898932, 7992057, 8125934 and 94 more]; MTOR [PMID 1652056, 7982920, 8052307, 9029085, 9307042, 9593664 and 27 more]; NFATC2 [PMID 1883394, 8125934, 9846481, 10677043, 10788511, 11030334 and 14 more]; NOS3 [PMID 1883394, 8125934, 9846481, 10677043, 11287959, 11972023 and 11 more]; PDPK1 [PMID 1652056, 7982920, 8052307, 9029085, 9307042, 9593664 and 25 more]; PIK3CA [PMID 1375946, 1381348, 1652056, 1718989, 7499247, 7499365 and 71 more].
- JAK1 changes the state of PPP3CB [PMID 1883394, 8125934, 9846481, 10677043, 11287959, 11972023 and 11 more]; PRKCA [PMID 1883394, 8125934, 8486706, 8903320, 9296496, 9398617 and 21 more]; PRKCB [PMID 1883394, 7737351, 8125934, 8903320, 9296496, 9846481 and 17 more]; PRKCD [PMID 1883394, 8125934, 9846481, 10677043, 11171046, 11287959 and 12 more]; PRKCG [PMID 1883394, 8125934, 9296496, 9846481, 10677043, 11287959 and 12 more]; PRRT2 [PMID 1883394, 8125934, 9846481, 10677043, 11287959, 11532940 and 11 more]; PTK2B [PMID 1883394, 8125934, 9846481, 10677043, 11287959, 11972023 and 12 more]; PTK2 [PMID 1883394, 8125934, 9846481, 10583594, 10677043, 11287959 and 11 more]; RAC1 [PMID 1652056, 7627555, 7982920, 8052307, 9029085, 9307042 and 67 more]; RASGRP2 [PMID 1883394, 8125934, 9846481, 10677043, 10918068, 11287959 and 12 more]; SGK1 [PMID 1652056, 7982920, 8052307, 9029085, 9307042, 9593664 and 25 more]; SOS1 [PMID 1652056, 7982920, 8052307, 9029085, 9307042, 9593664 and 31 more]; SPHK1 [PMID 1883394, 8125934, 9846481, 10463951, 10677043, 11287959 and 11 more]; VAV2 [PMID 1652056, 7982920, 8052307, 9029085, 9307042, 9438848 and 25 more]; WASF2 [PMID 1652056, 7982920, 8052307, 9029085, 9307042, 9593664 and 34 more].
- JAK2 changes the state of CALM1, CALM2, CALM3 [PMID 1883394, 8125934, 9846481, 10677043, 11287959, 11972023 and 13 more]; CAMK2A [PMID 1883394, 8125934, 9846481, 10677043, 10777564, 11287959 and 16 more]; CSNK1A1, NFATC3 [PMID 1883394, 8125934, 9630228, 9846481, 10677043, 11287959 and 11 more]; DAPP1 [PMID 1374684, 1381348, 2466336, 2833705, 7543144, 7556092 and 131 more]; FKBP1A [PMID 1715244, 1883394, 8125934, 9846481, 10677043, 11287959 and 11 more]; HRAS, NRAS [PMID 1371879, 1377053, 1569084, 1604323, 1721591, 1898771 and 152 more]; KRAS [PMID 1371879, 1377053, 1569084, 1604323, 1721591, 1898771 and 156 more]; MAPK1 [PMID 1330321, 1883394, 7651428, 7898932, 7992057, 8125934 and 918 more]; MAPK3 [PMID 1330321, 1835084, 1883394, 7535768, 7651428, 7687743 and 1053 more]; NFATC2 [PMID 1883394, 8125934, 9846481, 10677043, 10788511, 11030334 and 14 more]; NOS3 [PMID 1883394, 8125934, 9846481, 10677043, 11287959, 11972023 and 11 more]; PLEKHA1, PLEKHA2 [PMID 7556092, 8643691, 9111325, 9824312, 9891043, 10499514 and 7 more]; PPP3CB [PMID 1883394, 8125934, 9846481, 10677043, 11287959, 11972023 and 11 more]; PRKCA [PMID 1883394, 7612269, 8034732, 8125934, 8486706, 8903320 and 27 more]; PRKCB [PMID 1883394, 7612269, 8034732, 8125934, 8903320, 9296496 and 22 more]; PRKCD [PMID 1883394, 7499357, 7612269, 8034732, 8125934, 8749392 and 28 more]; PRKCG [PMID 1883394, 8125934, 9296496, 9846481, 10677043, 11287959 and 12 more]; PRRT2 [PMID 1883394, 8125934, 9846481, 10677043, 11287959, 11532940 and 11 more]; PTK2B [PMID 1883394, 8125934, 9846481, 10677043, 11287959, 11972023 and 12 more]; PTK2 [PMID 1883394, 8125934, 9846481, 10583594, 10677043, 10753828 and 15 more]; RASGRP2 [PMID 1883394, 7612269, 8034732, 8125934, 9846481, 10677043 and 20 more]; SPHK1 [PMID 1883394, 8125934, 9846481, 10463951, 10677043, 11287959 and 11 more].
- Each of KIRREL1, NPHS1, NPHS2 changes the state of ARFGAP1 [PMID 1708307, 8125934, 8316840, 8903320, 9115251, 9388229 and 14 more]; CALM1, CALM2, CALM3 [PMID 1708307, 8125934, 8316840, 8903320, 9115251, 9398617 and 16 more]; CHN2 [PMID 1708307, 8125934, 8316840, 8903320, 9115251, 9398617 and 14 more]; HRAS [PMID 1379346, 1708307, 7637786, 7684828, 7828890, 8125934 and 44 more]; KRAS [PMID 1708307, 8125934, 8316840, 8903320, 9115251, 9398617 and 16 more]; NFATC2 [PMID 1708307, 8125934, 8316840, 8903320, 9115251, 9398617 and 14 more]; NRAS [PMID 1379346, 1708307, 8125934, 8316840, 8903320, 9115251 and 24 more]; PRKCA [PMID 1708307, 8125934, 8316840, 8319594, 8486706, 8903320 and 22 more]; PRKCB, PRKCG [PMID 1708307, 8125934, 8316840, 8319594, 8903320, 9115251 and 16 more]; PRKCD [PMID 1708307, 7935392, 8125934, 8316840, 8319594, 8903320 and 20 more]; PRKCE [PMID 1708307, 7737351, 8125934, 8316840, 8319594, 8486706 and 20 more]; PRKCH [PMID 1708307, 8125934, 8316840, 8319594, 8903320, 9115251 and 14 more]; PRKCQ [PMID 1708307, 3919143, 8125934, 8316840, 8319594, 8903320 and 20 more]; PRRT2 [PMID 1708307, 8125934, 8316840, 8903320, 9115251, 9398617 and 15 more]; RASGRP1 [PMID 1708307, 8125934, 8316840, 8903320, 9115251, 9398617 and 15 more]; RASGRP2 [PMID 1708307, 8125934, 8316840, 8903320, 9115251, 9398617 and 15 more]; RRAS [PMID 1708307, 8125934, 8316840, 8903320, 9115251, 9228027 and 22 more]; TRPC3 [PMID 1708307, 8125934, 8316840, 8903320, 9115251, 9398617 and 14 more].
- KRAS changes the state of ABI1 [PMID 1652056, 7982920, 8052307, 9029085, 9307042, 9593664 and 38 more]; ABI2, WASF1 [PMID 1652056, 7982920, 8052307, 9029085, 9307042, 9593664 and 25 more]; ADAP1 [PMID 1652056, 7982920, 8052307, 9029085, 9307042, 9593664 and 24 more]; AKT1 [PMID 1652056, 7637810, 7982920, 8052307, 8524413, 8617294 and 63 more]; AKT2, AKT3 [PMID 1652056, 7982920, 8052307, 9029085, 9307042, 9512493 and 24 more]; APC, ARHGEF4 [PMID 1652056, 7982920, 8052307, 9029085, 9307042, 9593664 and 24 more]; ARAP3 [PMID 1652056, 7982920, 8052307, 9029085, 9307042, 9593664 and 24 more]; ARF6 [PMID 1652056, 7982920, 8052307, 9029085, 9307042, 9593664 and 27 more]; BRK1, CYFIP2, NCKAP1 [PMID 1652056, 7982920, 8052307, 9029085, 9307042, 9593664 and 35 more]; BTK, ITK [PMID 1652056, 7982920, 8052307, 9029085, 9307042, 9326591 and 24 more]; CYTH1 [PMID 1652056, 7982920, 8052307, 9029085, 9072969, 9307042 and 25 more]; CYTH2 [PMID 1652056, 7982920, 8052307, 9029085, 9072969, 9307042 and 27 more]; CYTH3 [PMID 1652056, 7982920, 8052307, 9029085, 9072969, 9307042 and 28 more]; DOK1 [PMID 1652056, 7982920, 8052307, 9029085, 9307042, 9593664 and 25 more]; EPS8, SOS1 [PMID 1652056, 7982920, 8052307, 9029085, 9307042, 9593664 and 29 more]; GAB1 [PMID 1652056, 7982920, 8052307, 9029085, 9307042, 9593664 and 28 more]; GSN [PMID 1652056, 7982920, 8052307, 8744948, 9029085, 9307042 and 24 more]; HRAS [PMID 1549362, 1652056, 2116237, 2121370, 2833817, 7637787 and 55 more]; MTOR [PMID 1652056, 7982920, 8052307, 9029085, 9307042, 9593664 and 28 more]; PDPK1 [PMID 1652056, 7982920, 8052307, 9029085, 9307042, 9593664 and 25 more]; PIK3CA [PMID 1652056, 7982920, 8052307, 9029085, 9307042, 9593664 and 23 more]; RAC1 [PMID 1652056, 7627555, 7982920, 8052307, 9029085, 9307042 and 67 more]; SGK1 [PMID 1652056, 7982920, 8052307, 9029085, 9307042, 9593664 and 25 more]; VAV2 [PMID 1652056, 7982920, 8052307, 9029085, 9307042, 9438848 and 25 more]; WASF2 [PMID 1652056, 7982920, 8052307, 9029085, 9307042, 9593664 and 34 more].
- LAT changes the state of ABI1 [PMID 1652056, 7982920, 8052307, 9029085, 9307042, 9593664 and 38 more]; ABI2, WASF1 [PMID 1652056, 7982920, 8052307, 9029085, 9307042, 9593664 and 25 more]; ADAP1 [PMID 1652056, 7982920, 8052307, 9029085, 9307042, 9593664 and 24 more]; AKT1 [PMID 1652056, 7637810, 7982920, 8052307, 8524413, 8617294 and 63 more]; AKT2, AKT3 [PMID 1652056, 7982920, 8052307, 9029085, 9307042, 9512493 and 24 more]; APC, ARHGEF4 [PMID 1652056, 7982920, 8052307, 9029085, 9307042, 9593664 and 24 more]; ARAP3 [PMID 1652056, 7982920, 8052307, 9029085, 9307042, 9593664 and 24 more]; ARF6 [PMID 1652056, 7982920, 8052307, 9029085, 9307042, 9593664 and 27 more]; ARFGAP1 [PMID 1708307, 8125934, 8316840, 8903320, 9115251, 9388229 and 15 more]; BRK1, CYFIP2, NCKAP1 [PMID 1652056, 7982920, 8052307, 9029085, 9307042, 9593664 and 35 more]; BTK, ITK [PMID 1652056, 7518558, 7982920, 8052307, 8629002, 8630736 and 29 more]; CALM1, CALM2, CALM3 [PMID 1708307, 8125934, 8316840, 8903320, 9115251, 9398617 and 17 more]; CDC42, WAS [PMID 8805223, 8990121, 12874226]; CHN2 [PMID 1708307, 8125934, 8316840, 8903320, 9115251, 9398617 and 15 more]; CYTH1 [PMID 1652056, 7982920, 8052307, 9029085, 9072969, 9307042 and 25 more]; CYTH2 [PMID 1652056, 7982920, 8052307, 9029085, 9072969, 9307042 and 27 more]; CYTH3 [PMID 1652056, 7982920, 8052307, 9029085, 9072969, 9307042 and 28 more]; DOK1 [PMID 1652056, 7982920, 8052307, 9029085, 9307042, 9593664 and 25 more]; EPS8, SOS1 [PMID 1652056, 7982920, 8052307, 9029085, 9307042, 9593664 and 29 more]; GAB1 [PMID 1652056, 7982920, 8052307, 9029085, 9307042, 9593664 and 28 more]; GSN [PMID 1652056, 7982920, 8052307, 8744948, 9029085, 9307042 and 24 more]; HRAS [PMID 1371879, 1377053, 1379346, 1549362, 1569084, 1652056 and 202 more]; KRAS [PMID 1371879, 1377053, 1569084, 1708307, 1721591, 1898771 and 118 more]; MTOR [PMID 1652056, 7982920, 8052307, 9029085, 9307042, 9593664 and 27 more]; NFATC2 [PMID 1708307, 8125934, 8316840, 8903320, 9115251, 9398617 and 15 more]; NRAS [PMID 1371879, 1377053, 1379346, 1569084, 1708307, 1721591 and 126 more]; PDPK1 [PMID 1652056, 7982920, 8052307, 9029085, 9307042, 9593664 and 25 more]; PIK3CA [PMID 1652056, 7982920, 8052307, 9029085, 9307042, 9593664 and 23 more]; PRKCA [PMID 1708307, 7612269, 8034732, 8125934, 8316840, 8319594 and 29 more]; PRKCB [PMID 1708307, 7612269, 8034732, 8125934, 8316840, 8319594 and 23 more].
- Each of LAT, LCP2 changes the state of PRKCD [PMID 1708307, 7499357, 7612269, 7935392, 8034732, 8125934 and 37 more]; PRKCE [PMID 1708307, 7612269, 7737351, 8034732, 8125934, 8316840 and 28 more]; PRKCG [PMID 1708307, 8125934, 8316840, 8319594, 8903320, 9115251 and 17 more]; PRKCH [PMID 1708307, 8125934, 8316840, 8319594, 8903320, 9115251 and 15 more]; PRKCQ [PMID 1708307, 3919143, 7612269, 8034732, 8125934, 8316840 and 30 more]; PRRT2 [PMID 1708307, 8125934, 8316840, 8903320, 9115251, 9398617 and 16 more]; RAC1 [PMID 1652056, 7627555, 7982920, 8052307, 8990121, 9029085 and 84 more]; RASGRP1 [PMID 1708307, 7612269, 8034732, 8125934, 8316840, 8903320 and 24 more]; RASGRP2 [PMID 1708307, 7612269, 8034732, 8125934, 8316840, 8903320 and 24 more]; RRAS [PMID 1708307, 8125934, 8316840, 8903320, 9115251, 9228027 and 23 more]; SGK1 [PMID 1652056, 7982920, 8052307, 9029085, 9307042, 9593664 and 25 more]; TRPC3 [PMID 1708307, 7612269, 8034732, 8125934, 8316840, 8903320 and 22 more]; VAV2 [PMID 1652056, 7982920, 8052307, 9029085, 9307042, 9438848 and 25 more]; WASF2 [PMID 1652056, 7982920, 8052307, 9029085, 9307042, 9593664 and 34 more].
- LCK changes the state of ABI1 [PMID 1374684, 1381348, 1652056, 2466336, 2833705, 7543144 and 163 more]; ABI2, WASF1 [PMID 1374684, 1381348, 1652056, 2466336, 2833705, 7543144 and 151 more]; ADAP1 [PMID 1652056, 7982920, 8052307, 9029085, 9307042, 9593664 and 24 more]; AKT1 [PMID 1374684, 1381348, 1652056, 2466336, 2833705, 7543144 and 186 more]; AKT2 [PMID 1374684, 1381348, 1652056, 2466336, 2833705, 7543144 and 152 more]; AKT3 [PMID 1374684, 1381348, 1652056, 2466336, 2833705, 7543144 and 147 more]; APC, ARHGEF4 [PMID 1652056, 7982920, 8052307, 9029085, 9307042, 9593664 and 24 more]; ARAP3 [PMID 1652056, 7982920, 8052307, 9029085, 9307042, 9593664 and 24 more]; ARF6 [PMID 1652056, 7982920, 8052307, 9029085, 9307042, 9593664 and 27 more]; ARFGAP1 [PMID 1708307, 8125934, 8316840, 8903320, 9115251, 9388229 and 14 more]; BRK1, CYFIP2, NCKAP1, WASF2 [PMID 1374684, 1381348, 1652056, 2466336, 2833705, 7543144 and 159 more]; BTK [PMID 1374684, 1381348, 1652056, 1708307, 2466336, 2833705 and 166 more]; CALM1, CALM2, CALM3 [PMID 1708307, 1883394, 8125934, 8316840, 8903320, 9115251 and 31 more]; CAMK2A [PMID 1883394, 8125934, 9846481, 10677043, 10777564, 11287959 and 16 more]; CD28 [PMID 7568038, 8662792, 8673699, 14647476]; CD80, CD86 [PMID 7568038]; CHN2 [PMID 1708307, 8125934, 8316840, 8903320, 9115251, 9398617 and 17 more]; CSK [PMID 10790433]; CSNK1A1, NFATC3 [PMID 1883394, 8125934, 9630228, 9846481, 10677043, 11287959 and 11 more]; CYTH1 [PMID 1652056, 7982920, 8052307, 9029085, 9072969, 9307042 and 25 more]; CYTH2 [PMID 1652056, 7982920, 8052307, 9029085, 9072969, 9307042 and 27 more]; CYTH3 [PMID 1652056, 7982920, 8052307, 9029085, 9072969, 9307042 and 28 more]; DOK1 [PMID 1652056, 7982920, 8052307, 9029085, 9307042, 9593664 and 26 more]; EPS8 [PMID 1652056, 7982920, 8052307, 9029085, 9307042, 9593664 and 29 more]; FKBP1A [PMID 1715244, 1883394, 8125934, 9846481, 10677043, 11287959 and 11 more]; GAB1 [PMID 1374684, 1381348, 1652056, 2466336, 2833705, 7543144 and 147 more]; GRAP2 [PMID 1374684, 1381348, 1708307, 2466336, 2833705, 7543144 and 148 more]; GSN [PMID 1652056, 7982920, 8052307, 8744948, 9029085, 9307042 and 24 more]; HRAS [PMID 1379346, 1460037, 1532814, 1549362, 1652056, 1708307 and 110 more]; ITK [PMID 1374684, 1381348, 1652056, 2466336, 2833705, 7524075 and 162 more].


Pathway: TCR signaling in naïve CD4+ T cells